4,5-dimethyl-3-hydroxy-2(5H)-furanone
Bos taurus, Comparative Toxicogenomics Database, MeSH C054511

Interactions in context:
- 4,5-dimethyl-3-hydroxy-2(5H)-furanone promotes the reaction [gamma-Aminobutyric Acid results in increased activity of [GABRA1 protein binds to GABRB1 protein]] (PMID 14664509)
